Tetrahydrofolate interconversion in Erythrobacter litoralis (strain HTCC2594)

Class: One-carbon metabolism

Member: Bifunctional protein FolD, gene folD (ELI_11530), UniProt Q2N7E3, EC 1.5.1.5, 3.5.4.9
  (6R)-5,10-methylene-5,6,7,8-tetrahydrofolate + NADP(+) = (6R)-5,10-methenyltetrahydrofolate + NADPH [RHEA:22812]
  (6R)-5,10-methenyltetrahydrofolate + H2O = (6R)-10-formyltetrahydrofolate + H(+) [RHEA:23700]
  Function: Catalyzes the oxidation of 5,10-methylenetetrahydrofolate to 5,10-methenyltetrahydrofolate and then the hydrolysis of 5,10-methenyltetrahydrofolate to 10-formyltetrahydrofolate.
  Evidence for the pathway: by sequence model
Member: Serine hydroxymethyltransferase, gene glyA (ELI_05650), UniProt Q2NAR9, EC 2.1.2.1
  (6R)-5,10-methylene-5,6,7,8-tetrahydrofolate + glycine + H2O = (6S)-5,6,7,8-tetrahydrofolate + L-serine [RHEA:15481]
  Cofactors: pyridoxal 5'-phosphate
  Location: Cytoplasm
  Evidence for the pathway: by sequence model
